a 16-oxosteroid (cpd39881) in ModelSEED biochemistry

formula C19H29OR, charge 0; SMILES *C1C(=O)CC2C3CCC4CCCCC4(C)C3CCC12C

Synonyms: 16-oxo steroids; 16-oxosteroids

ChEBI 47786

Formed in:
- NADP + a 16alpha-hydroxysteroid <=> NADPH + H+ + a 16-oxosteroid (rxn49311)
- NAD + a 16alpha-hydroxysteroid <=> NADH + H+ + a 16-oxosteroid (rxn49312)